MNXR108599: palmitoyl-CoA:myelin-proteolipid O-palmitoyltransferase

Reaction: hexadecanoyl-CoA (MNXM1106160) + Myelin proteolipid (MNXM96212) = Myelin proteolipid O-palmitoylprotein (MNXM20288) + CoA (MNXM727276)
Mass and charge balanced.
Compounds:
- hexadecanoyl-CoA (MNXM1106160; chebi:57379), C37H62N7O17P3S, charge -4, SMILES CCCCCCCCCCCCCCCC(=O)SCCNC(=O)CCNC(=O)[C@H](O)C(C)(C)COP(=O)([O-])OP(=O)([O-])OC[C@H]1O[C@@H](N2C=NC3=C2N=CN=C3N)[C@H](O)[C@@H]1OP(=O)([O-])[O-]
- Myelin proteolipid (MNXM96212; keggC:C02706), C4H6N2O3*2, charge 0, SMILES [*]NC(=O)[C@H](CO)NC([*])=O
- Myelin proteolipid O-palmitoylprotein (MNXM20288; keggC:C04386), C20H36N2O4*2, charge 0, SMILES [*]NC(=O)[C@H](COC(=O)CCCCCCCCCCCCCCC)NC([*])=O
- CoA (MNXM727276; chebi:57287), C21H32N7O16P3S, charge -4, SMILES CC(C)(COP(=O)([O-])OP(=O)([O-])OC[C@H]1O[C@@H](N2C=NC3=C2N=CN=C3N)[C@H](O)[C@@H]1OP(=O)([O-])[O-])[C@@H](O)C(=O)NCCC(=O)NCCS
EC numbers: 2.3.1.100 ([myelin-proteolipid] O-palmitoyltransferase)

The same reaction in each source database:
- KEGG R04022 (palmitoyl-CoA:myelin-proteolipid O-palmitoyltransferase): Palmitoyl-CoA + Myelin proteolipid <=> CoA + Myelin proteolipid O-palmitoylprotein
- ModelSEED rxn06559 (Palmitoyl-CoA:myelin-proteolipid O-palmitoyltransferase; R04022): Palmitoyl-CoA + Myelin proteolipid = CoA + O-Palmitoyl-[myelin proteolipid]
